Pathway: Secondary metabolite biosynthesis
Organism: Amphichorda felina (Entomopathogenic fungus) (Beauveria felina)

Class: Secondary metabolite biosynthesis

Member: Nonribosomal peptide synthetase detxA, gene detxA, UniProt A0A8B0M9X4, EC 2.1.1.-, 6.3.2.-
  Cofactors: pantetheine 4'-phosphate
  Function: Nonribosomal peptide synthetase; part of the gene cluster that mediates the biosynthesis of destruxins (DTXs), cyclohexadepsipeptides that contain unusual nonproteinogenic amino acid-building blocks and possess a range of antiviral, antibacterial, and other activities (PubMed:34029593). Destruxins structures are characterized by the presence of non-proteinogenic amino acid-building blocks including beta-alanine, N-methyl-L-alanine, and N-methyl-L-valine (only a few DTXs without methylation) and the unusual (3S)-methyl-L-proline residues. The alpha-D-hydroxyisocaproic acid (alpha-D-HIC) residue in DTXs is usually modified by oxidation and decarboxylation (PubMed:34029593). The adenylation domains (A domains) A1-A6 in detxA select beta-alanine, alpha-HIC, L-proline/(3S)-methyl-L-proline, L-isoleucine, L-valine, and L-alanine, respectively (PubMed:34029593). DetxA is responsible for the biosynthesis of at least 16 different DTXs: felinotoxins A to E, roseotoxins A to C, [3-Me-Pro] destruxin E chlorohydrin, and destruxins A, C, D, Ed, F, Ch1 and Br1 (PubMed:34029593). The presence of an epimerization domain (E domain) in module 2 and methyltransferase domains (MT domains) in both module 5 and 6 is well consistent with the modified alpha-D-HIC, N-methylvaline, and N-methylalanine residues in DTXs. The presence of (3S)-methyl-L-proline residues in felinotoxins A to E, roseotoxins A to C and [3-Me-Pro] destruxin E chlorohydrin; and corresponding L-proline residues in destruxins A, C, D, Ed, F, Ch1 and Br1 may be attributed to the substrate promiscuity of A3 domain in module 3 (PubMed:34029593).
  Evidence for the pathway: experimental (PMID:34029593)
Member: Aldo-keto reductase detxB, gene detxB, UniProt A0A8B0M9S7, EC 1.1.1.-
  Function: Aldo-keto reductase; part of the gene cluster that mediates the biosynthesis of destruxins (DTXs), cyclohexadepsipeptides that contain unusual nonproteinogenic amino acid-building blocks and possess a range of antiviral, antibacterial, and other activities (PubMed:34029593). The aldo-keto reductase detxB converts alpha-ketoisocaproic acid from deaminated leucine into alpha-hydroxyisocaproic acid (HIC), which is a building block for destruxin assembly by detxA (By similarity).
  Evidence for the pathway: experimental (PMID:34029593)
Member: Cytochrome P450 monooxygenase detxC, gene detxC, UniProt A0A8B0M9R9, EC 1.-.-.-
  Cofactors: heme
  Location: Membrane; Single-pass membrane protein
  Function: Cytochrome P450 monooxygenase; part of the gene cluster that mediates the biosynthesis of destruxins (DTXs), cyclohexadepsipeptides that contain unusual nonproteinogenic amino acid-building blocks and possess a range of antiviral, antibacterial, and other activities (PubMed:34029593). DetxC is proposed for the successive oxidation of HIC moiety in the biosynthesis of the DTXs felinotoxins A to E, roseotoxins B and C, [3-Me-Pro] destruxin E chlorohydrin, and destruxins A, C, D, Ed, F, Ch1 and Br1 (Probable).
  Evidence for the pathway: curator inference (PMID:34029593)
Member: ABC-type transporter detxD, gene detxD, UniProt A0A8B0M670
  Location: Cell membrane; Multi-pass membrane protein
  Function: ABC-type transporter; part of the gene cluster that mediates the biosynthesis of destruxins (DTXs), cyclohexadepsipeptides that contain unusual nonproteinogenic amino acid-building blocks and possess a range of antiviral, antibacterial, and other activities.
  Evidence for the pathway: curator inference (PMID:34029593)
Member: 2-oxoglutarate-dependent dioxygenase detxE, gene detxE, UniProt A0A8B0M5T9, EC 1.14.11.-
  Cofactors: Fe(2+)
  Function: 2-oxoglutarate-dependent dioxygenase; part of the gene cluster that mediates the biosynthesis of destruxins (DTXs), cyclohexadepsipeptides that contain unusual nonproteinogenic amino acid-building blocks and possess a range of antiviral, antibacterial, and other activities (PubMed:34029593). DetxE is involved in the biosynthesis of (3S)-methyl-L-proline, one of the building blocks od DTXs including felinotoxins A to E, roseotoxins A to C, [3-Me-Pro] destruxin E chlorohydrin, as well as isaridins (ISDs) B and D (PubMed:34029593). DetxE uses L-isoleucine as substrate to produce (4S,5S)-4-methyl-delta1-pyrroline-5-carboxylate. The pyrroline-5-carboxylate reductases 1 and/or 2 then perform the reduction of (4S,5S)-4-methyl-delta1-pyrroline-5-carboxylate to (3S)-methyl-L-proline (PubMed:34029593).
  Evidence for the pathway: experimental (PMID:34029593)
Member: Nonribosomal peptide synthetase isdA, gene isdA, UniProt A0A8B0M728, EC 2.1.1.-, 6.3.2.-
  Cofactors: pantetheine 4'-phosphate
  Function: Nonribosomal peptide synthetase; part of the gene cluster that mediates the biosynthesis of isaridins (ISDs), cyclohexadepsipeptides that contain unusual nonproteinogenic amino acid-building blocks and possess a range of antiviral, antibacterial, and other activities (PubMed:34029593). ISDs are structurally related to destruxins (DTXs) but contain different residues such as L-phenylalanine and N-methyl-L-phenylalanine at the corresponding positions in DTXs. In contrast to DTXs, the alpha-HIC residues in ISDs are unmodified without exception (PubMed:34029593). The adenylation domains (A domains) A1-A6 in isdA select beta-alanine, alpha-HIC, L-proline/(3S)-methyl-L-proline, L-phenylalanine, L-valine, and L-leucine, respectively (PubMed:34029593). IsdA is responsible for the biosynthesis of at least 7 different ISDs: felinotoxin F, isaridins A to D, and desmethylisaridins A and C (PubMed:34029593). The presence of L-proline residues in felinotoxin F, isaridin A and C, and desmethylisaridin A and C instead of (3S)-methyl-L-proline residues in isaridin B and D may be attributed to the substrate promiscuity of A3 in module 3, and the presence of L-phenylalanine residues in felinotoxin F, isaridin A and B, and desmethylisaridin A instead of L-leucine residues in isaridin C and D, and desmethylisaridin C at corresponding positions may be attributed to the substrate promiscuity of A6 in module 6. Finally,tThe presence of D-leucine instead of D-HIC residue in felinotoxin F suggests the substrate promiscuity of A2 domain in module 2 (PubMed:34029593).
  Evidence for the pathway: experimental (PMID:34029593)
Member: Aldo-keto reductase isdB, gene isdB, UniProt A0A8B0M623, EC 1.1.1.-
  Function: Aldo-keto reductase; part of the gene cluster that mediates the biosynthesis of isaridins (ISDs), cyclohexadepsipeptides that contain unusual nonproteinogenic amino acid-building blocks and possess a range of antiviral, antibacterial, and other activities (PubMed:34029593). The aldo-keto reductase detxB converts alpha-ketoisocaproic acid from deaminated leucine into alpha-hydroxyisocaproic acid (HIC), which is a building block for destruxin assembly by detxA (By similarity).
  Evidence for the pathway: experimental (PMID:34029593)
Member: Nonribosomal peptide synthetase isrA, gene isrA, UniProt A0A8B0M7B9, EC 6.3.2.-
  Cofactors: pantetheine 4'-phosphate
  Function: Nonribosomal peptide synthetase; part of the gene cluster that mediates the biosynthesis of isariins (ISRs), cyclohexadepsipeptides that contain unusual nonproteinogenic amino acid-building blocks and possess a range of antiviral, antibacterial, and other activities (PubMed:34029593). IsrA possesses six modules but lacks an A domain in module 1. Based on the structures of ISRs, module 1 selects a high saturated polyketide as the starter unit. The PKS isrD probably generates the polyketide residue, which is activated by the CoA ligase isrB, and transferred by the acyltransferase isrC to the PCP1/T1 domain in module 1 (PubMed:34029593). The adenylation domains (A domains) A2-A6 in isrA then select glycine, D-valine, D-leucine, L-alanine, and L-valine, respectively (PubMed:34029593). IsrA is responsible for the biosynthesis of at least 7 different ISRs: felinotoxin G, isariins A, B, E, G1, G2, and nodupetide (PubMed:34029593). The different length of the polyketide moieties in ISRs suggests the substrate promiscuities of isrB and isrC. The presence of an epimerization (E) domain in module 4 and the absence of methyltransferase (MT) domains in modules 5 and 6 are consistent with the three adjacent D-leucine, L-alanine, and L-valine residues in ISRs. The replacement of the L-alanine residue in felinotoxin G and isariin G2 by the L-valine residue in isariins A, B and G1 at corresponding positions may be attributed to the substrate promiscuity of A-6 domain in module 6 (PubMed:34029593).
  Evidence for the pathway: experimental (PMID:34029593)
Member: Acyl-CoA ligase isrB, gene isrB, UniProt A0A8B0M9A0, EC 6.2.1.-
  Function: Acyl-CoA ligase; part of the gene cluster that mediates the biosynthesis of isariins (ISRs), cyclohexadepsipeptides that contain unusual nonproteinogenic amino acid-building blocks and possess a range of antiviral, antibacterial, and other activities (PubMed:34029593). The isariin synthetase isrA possesses six modules but lacks an A domain in module 1. Based on the structures of ISRs, module 1 selects a high saturated polyketide as the starter unit. The PKS isrD probably generates the polyketide residue, which is activated by the CoA ligase isrB, and transferred by the acyltransferase isrC to the PCP1/T1 domain in module 1 (Probable).
  Evidence for the pathway: curator inference (PMID:34029593)
Member: Acyltransferase esrC, gene isrC, UniProt A0A8B0M616, EC 2.3.1.-
  Function: Acyltransferase; part of the gene cluster that mediates the biosynthesis of isariins (ISRs), cyclohexadepsipeptides that contain unusual nonproteinogenic amino acid-building blocks and possess a range of antiviral, antibacterial, and other activities (PubMed:34029593). The isariin synthetase isrA possesses six modules but lacks an A domain in module 1. Based on the structures of ISRs, module 1 selects a high saturated polyketide as the starter unit. The PKS isrD probably generates the polyketide residue, which is activated by the CoA ligase isrB, and transferred by the acyltransferase isrC to the PCP1/T1 domain in module 1 (Probable).
  Evidence for the pathway: curator inference (PMID:34029593)
Member: Highly reducing polyketide synthase isrD, gene isrD, UniProt A0A8B0M9Z0, EC 2.3.1.-
  Cofactors: pantetheine 4'-phosphate
  Function: Highly reducing polyketide synthase; part of the gene cluster that mediates the biosynthesis of isariins (ISRs), cyclohexadepsipeptides that contain unusual nonproteinogenic amino acid-building blocks and possess a range of antiviral, antibacterial, and other activities (PubMed:34029593). The isariin synthetase isrA possesses six modules but lacks an A domain in module 1. Based on the structures of ISRs, module 1 selects a high saturated polyketide as the starter unit. The PKS isrD probably generates the polyketide residue, which is activated by the CoA ligase isrB, and transferred by the acyltransferase isrC to the PCP1/T1 domain in module 1 (Probable).
  Evidence for the pathway: curator inference (PMID:34029593)
Member: Pyrroline-5-carboxylate reductase 1, gene p5cr1, UniProt A0A8B0M9T7, EC 1.5.1.-
  Function: Pyrroline-5-carboxylate reductase involved in the biosynthesis of (3S)-methyl-L-proline, one of the building blocks od destruxins (DTXs), cyclohexadepsipeptides that contain unusual nonproteinogenic amino acid-building blocks and possess a range of antiviral, antibacterial, and other activities (PubMed:34029593). The (3S)-methyl-L-proline building block is required for biosynthesis of DTXs including felinotoxins A to E, roseotoxins A to C, [3-Me-Pro] destruxin E chlorohydrin, as well as isaridins (ISDs) B and D (PubMed:34029593). The 2-oxoglutarate-dependent dioxygenase detxE uses L-isoleucine as substrate to produce (4S,5S)-4-methyl-delta1-pyrroline-5-carboxylate, whereas the pyrroline-5-carboxylate reductases 1 and/or 2 perform the reduction of (4S,5S)-4-methyl-delta1-pyrroline-5-carboxylate to (3S)-methyl-L-proline (PubMed:34029593).
  Evidence for the pathway: experimental (PMID:34029593)
Member: Pyrroline-5-carboxylate reductase 2, gene p5cr2, UniProt A0A8B0M9S9, EC 1.5.1.-
  Function: Pyrroline-5-carboxylate reductase involved in the biosynthesis of (3S)-methyl-L-proline, one of the building blocks od destruxins (DTXs), cyclohexadepsipeptides that contain unusual nonproteinogenic amino acid-building blocks and possess a range of antiviral, antibacterial, and other activities (PubMed:34029593). The (3S)-methyl-L-proline building block is required for biosynthesis of DTXs including felinotoxins A to E, roseotoxins A to C, [3-Me-Pro] destruxin E chlorohydrin, as well as isaridins (ISDs) B and D (PubMed:34029593). The 2-oxoglutarate-dependent dioxygenase detxE uses L-isoleucine as substrate to produce (4S,5S)-4-methyl-delta1-pyrroline-5-carboxylate, whereas the pyrroline-5-carboxylate reductases 1 and/or 2 perform the reduction of (4S,5S)-4-methyl-delta1-pyrroline-5-carboxylate to (3S)-methyl-L-proline (PubMed:34029593).
  Evidence for the pathway: experimental (PMID:34029593)
